Reaction: CO2 + a quinol = CO + a quinone + H2O
Mass and charge balanced.
Compounds:
- CO2 (MNXM13; chebi:16526), CO2, charge 0, SMILES O=C=O
- a quinol (MNXM56807; chebi:24646), C6H2O2*4, charge 0, SMILES [*]C1=C([*])C(O)=C([*])C([*])=C1O
- CO (MNXM726637; chebi:17245), CO, charge 0, SMILES [C-]#[O+]
- a quinone (MNXM740099; chebi:132124), C6O2*4, charge 0, SMILES [*]C1=C([*])C(=O)C([*])=C([*])C1=O
- H2O (WATER; mnx:WATER), H2O, charge 0, SMILES [H]O[H]

The same reaction in each source database:
- Rhea: CO + a quinone + H2O = a quinol + CO2

Names: aerobic carbon monoxide dehydrogenase
EC numbers: 1.2.5.3 (aerobic carbon monoxide dehydrogenase)
Source identifiers: Rhea 48880
MetaNetX MNXR169298
